GRAP2 (Homo sapiens): relations recorded in PhosphoSitePlus

GRAP2 has its phosphorylation controlled by ITK [PMID 15144186, 15570572, 16493040, 19690332, 33931484].
GRAP2 has its state changed by ITK [PMID 9233604, 9647226, 11048639, 15144186, 15570572, 16493040 and 2 more].